Organism: Homo sapiens

Regulation collected from pathway and interaction resources:
1. ATM (Serine-protein kinase ATM) acts on [this gene product] [SPIKE; PMID 17525332]
2. ATR (Serine/threonine-protein kinase ATR) acts on [this gene product] [SPIKE; PMID 18077418]
3. EPAS1 (Endothelial PAS domain-containing protein 1) regulates transcription of [this gene product] [PAZAR; PMID 20061373]

Intercellular roles and location: intracellular

Target: TCEAL3
Identifier: Q969E4
Protein name: Transcription elongation factor A protein-like 3